# KCND3
Organism: Homo sapiens
Identifier: Q9UK17
Protein name: A-type voltage-gated potassium channel KCND3

Regulation collected from pathway and interaction resources:
1. EGFR (Epidermal growth factor receptor) activates KCND3 [PhosphoSite, SIGNOR, iPTMnet; PMID 22198508]
2. FGR (Tyrosine-protein kinase Fgr) activates KCND3 [SIGNOR; PMID 22198508]
3. FYN (Tyrosine-protein kinase Fyn) activates KCND3 [SIGNOR; PMID 22198508]
4. LYN (Tyrosine-protein kinase Lyn) activates KCND3 [SIGNOR; PMID 22198508]
5. SRC (Proto-oncogene tyrosine-protein kinase Src) activates KCND3 [PhosphoSite, SIGNOR, iPTMnet; PMID 22198508]
6. AR (Androgen receptor) regulates transcription of KCND3 [HTRIdb; PMID 20610535]
7. E2F4 (Transcription factor E2F4) regulates transcription of KCND3 [HTRIdb; PMID 17531812]
8. FOXA1 (Hepatocyte nuclear factor 3-alpha) regulates transcription of KCND3 [HOCOMOCO, PAZAR, DoRothEA confidence C; PMID 21572391]
9. REST (RE1-silencing transcription factor) represses transcription of KCND3 [ExTRI, NTNU.Curated; PMID 20006971]
10. Phosphorylation at Tyr108 by FGR [SIGNOR; PMID 22198508]; LYN [SIGNOR; PMID 22198508]; FYN [SIGNOR; PMID 22198508]; SRC [PhosphoSite, SIGNOR; PMID 22198508]
11. Phosphorylation at Tyr136 by EGFR [PhosphoSite, SIGNOR; PMID 22198508]
12. Binding partners, no direction known: KCND3 [HINT, HPRD; PMID 14980207, 17187064, 34997220]; KCNIP1 [HINT, Lit-BM-17; PMID 17187064, 34997220]; KCNIP2 [HINT, HPRD; PMID 34997220, 12928444]

Intercellular roles and location: intracellular, ion channel, peripheral, plasma membrane, receptor, transmembrane, transporter